Category: bombesin
Organism: Homo sapiens
Source: HGNC, functional category of intercellular communication
Parent category: receptor

Members (3):
- BRS3, GRPR, NMBR